Pathway figure: Obesity epidemic in the face of homeostatic body weight regulation: What went wrong and how can it be fixed?
Paper: The obesity epidemic in the face of homeostatic body weight regulation: What went wrong and how can it be fixed?. Hans-Rudolf Berthoud, et al. Physiol Behav. ;222:112959-112959. PMC7321883, F3

Caption: Schematic diagram showing the intimate relationship between the classical homeostatic (light blue) and the hedonic (pink/red) neural systems controlling appetite, energy balance, and body weight. The classical homeostatic system (integrative energy sensor and response allocator) in the brainstem and hypothalamus is capable of sensing the internal milieu through circulating (broken light blue lines) and neural (solid light blue lines) signals and control energy intake and expenditure subconsciously (dark blue lines). The hedonic system senses signals from the environment, calculates emotional valence and reward value of potential goal objects through learning and memory, and can influence energy intake and expenditure through both conscious voluntary (red arrows) and unconscious (purple arrows) actions. Known interacting pathways are numbered, with blue numbers/pathways representing bottom-up modulation and red numbers/pathways representing top-down modulation. Bottom-up modulation: Circulating interoceptive signals have been shown to modulate external sensory inputs, various cortical areas, and other areas involved in learning and memory (pathway 1), as well as reward processing areas (pathway 2). Interoceptive signals mainly carried by vagal afferents reach vast cortical and subcortical areas, including the insular cortex (pathway 3). In addition, interoceptive information processed in the hypothalamus and brainstem reaches thalamus, hippocampus, and the reward system (pathways 3, 4, and 5). Specifically, there are orexin projections from the LH to the paraventricular nucleus of the hypothalamus and in turn to the nucleus accumbens (pathway 3), and to the ventral tegmental area (pathway 5). Top-down modulation: Taste, olfactory, and visual information can directly reach parts of the hypothalamus (pathway 6). Amygdala to lateral hypothalamic pathways mediate conditioned food intake (pathway 7). The hypothalamus receives massive inputs from many cortical and subcortical areas (pathway 8). The LH receives direct GABA-ergic input from the ventral striatum (pathway 9). Subconscious motor actions including autonomic nervous system outflow can originate from the striatum, the central amygdala (emotional motor system), and certain cortical areas, some of them passing through the periaqueductal gray (Pathways 10 and 11). Finally conscious willful motor actions can affect both food intake, food choice, and energy expenditure. Abbreviations: PAG, periaqueductal gray; VTA, ventral tegmental area; Vent. Pall, ventral pallidum; vmPFC, ventromedial prefrontal cortex.
